Reaction: D-tagatopyranose [side 1] + H(+) [side 1] + ADP [side 1] + phosphate [side 1] = D-tagatopyranose [side 2] + ATP [side 1] + H2O [side 1]
Mass and charge balanced. Transport between compartments.
Compounds:
- D-tagatopyranose (MNXM1364099; chebi:4249), C6H12O6, charge 0, SMILES OCC1(O)OC[C@@H](O)[C@H](O)[C@@H]1O
- H(+) (MNXM1; mnx:PROTON), H, charge 1, SMILES [H+]
- ADP (MNXM40333; chebi:456216), C10H12N5O10P2, charge -3, SMILES NC1=NC=NC2=C1N=CN2[C@@H]1O[C@H](COP(=O)([O-])OP(=O)([O-])[O-])[C@@H](O)[C@H]1O
- phosphate (MNXM9; chebi:43474), HO4P, charge -2, SMILES [H]OP(=O)([O-])[O-]
- ATP (MNXM3; chebi:30616), C10H12N5O13P3, charge -4, SMILES NC1=NC=NC2=C1N=CN2[C@@H]1O[C@H](COP(=O)([O-])OP(=O)([O-])OP(=O)([O-])[O-])[C@@H](O)[C@H]1O
- H2O (WATER; mnx:WATER), H2O, charge 0, SMILES [H]O[H]

The same reaction in each source database:
- ModelSEED: H2O [inside] + ATP [inside] + D-Tagatose [outside] = ADP [inside] + Phosphate [inside] + H+ [inside] + D-Tagatose [inside]

Names: monosaccharide-transporting ATPase; 3.6.3.17-RXN.ce.metaexp.TAGATOSE_TAGATOSE; ATP phosphohydrolase (monosaccharide-importing)
EC numbers: 3.6.3.17 (Transferred entry: 7.5.2.8)
Source identifiers: ModelSEED rxn18477
MetaNetX MNXR174797
